YWHAB
Type: protein
Organism: Homo sapiens
Identifier: P31946
Protein name: 14-3-3 protein beta/alpha

Targets:
- YWHAB down-regulates the activity of NEFL by binding. PMID 23230147
- YWHAB down-regulates SRPK2 by binding; target modified by phosphorylation:Thr492. PMID 19592491